A lipid-related gene of Macaca mulatta (LIPID MAPS Proteome Database).

KEGG pathways: Glycosaminoglycan biosynthesis - keratan sulfate; Glycosphingolipid biosynthesis - lacto and neolacto series; Metabolic pathways
GO function: N-acetyllactosaminide beta-1,3-N-acetylglucosaminyltransferase activity (IEA)
GO process: axon guidance (IEA); poly-N-acetyllactosamine biosynthetic process (IEA); protein glycosylation (IEA)
GO component: extracellular vesicular exosome (IEA)
Domains: N-acetyllactosaminide beta-1,3-N-acetylglucosaminyltransferase

Together, these records describe B3GNT1, UDP-GlcNAc:betaGal beta-1,3-N-acetylglucosaminyltransferase 1 (Macaca mulatta).